Caption: Abranched pathway modelof transcriptioninitiation.A, rate diagram for transcription initiation. RNAP (R) binds to the promoter sequence (P) to form first a closed complex (RPc). The closed complex then “melts” (or isomerizes) to form two types of open complex (RPo and RPo’), both of which can perform de novo transcription in the presence of NTP, forming two types of initial transcribing complexes (ITC and ITC’), productive and unproductive, respectively. The ITC is competent at promoter escape after undergoing an obligate series of abortive initiation steps (indicated by downward arrows), whereas ITC’ is trapped to undergo abortive initiation continually. (For simplicity, only ITC and ITC’ bearing 2- to 6-nucleotide transcripts are represented in this diagram.) The constants k1 and k−1 govern the forward and reverse rates of closed complex formation and constants k2 and k−2, forward and reverse rates of isomerization. The constant kE is a composite rate constant that encompasses all the reaction rates of nucleotide incorporation and abortive release during abortive initiation and promoter escape. In this diagram, we assume the concurrence of sigma factor (σ70) release upon the promoter escape transition. B, single-cycle transcription templates: only the nontemplate strand sequence is shown. All four starting promoters (i.e., N25, N25anti, N25/A1, and N25/A1anti) contain identical upstream promoter sequence from −60 to −1 (the −35 and −10 elements in dark blue, the canonical and spacer UP elements in orange, and the DIS in light blue). The promoters differ in their downstream sequence from +1 to +50; here, the N25 and N25anti pair differs in sequence from +3 to +26, and the N25/A1 and N25/A1anti pair differs in sequence from +3 to +20. A downstream sequence missing one of the four nucleotides was generated using a PCR primer. The replaced nucleotides are listed above the main sequence of N25(-C), N25anti(-A), N25/A1(-U), and N25/A1anti(-G). In each case, the first occurrence of the missing nucleotide is highlighted in bold red. Thus, the full-length RNA expected at N25(-C) is C30; at N25anti(-A), A41; at N25/A1(-U), U33; and at N25/A1anti(-G), G35. RNAP, RNA polymerase; TEC, ternary elongation complex
Paper: Quantitative parameters of productive transcription on T5 N25–based promoters are modulated by the initial transcribed sequence and template supercoiling. Lilian M. Hsu, et al. J Biol Chem. 2025 Oct;301(10). PMC12464699, F1
Pathway figure: Abranched pathway modelof transcriptioninitiation
